ssc-miR-204
Sus scrofa, miRTarBase

Content: experimentally tested microRNA to target interactions; genes are those of the organism named

Repressed targets with strong evidence (1):
- DCX (doublecortin): In situ hybridization, Luciferase reporter assay; PMID 28232790
